Impact of the rs1024611 Polymorphism of CCL2 on the Pathophysiology and Outcome of Primary Myelofibrosis
Impact of the rs1024611 Polymorphism of CCL2 on the Pathophysiology and Outcome of Primary Myelofibrosis. Elena Masselli, et al. Cancers (Basel). 2021 Jun;13(11):2552. PMC8196972, F6

Proposed mechanistic scheme of the relevance of the CCL2/CCR2 axis in PMF and the related consequences of rs1024611 SNP. (A) HD and PV/ET CD34+ cells do not express CCR2, and pro-proliferative signals are transduced by cytokine-receptor-mediated downstream signaling, i.e., JAK/STAT, MAP-kinase and PI3K/Akt pathways; in ET and PV the intracellular signaling is constitutively active due to the presence of somatic driver mutation(s) and accounts for myeloproliferation. (B) PMF CD34+ cells uniquely express CCR2, which signals mainly via the Akt pathway. CCR2-downstream signaling potentiates cytokine-receptor signaling, also constitutively activated, in this case, by somatic driver mutation(s). In this setting, CCL2 levels become extremely relevant: due to the dose-dependent effects of the G allele on CCL2 production, A/A and A/G may result in a mild disease phenotype, while G/G subjects, who are genetically predisposed to produce the highest chemokine levels, will result in a more aggressive disease. In other terms, when the PMF neoplastic clone arises in a G/G host genetic background, it will lead to a disease with worse outcome.

Possible Homo sapiens genes, matched automatically to the figure's text: CCL2, CD34, CCR2
